MNXR191272: R05470

Reaction: clavaminate = (3R,5R)-clavulanate-9-aldehyde
Not balanced or not checked.

The same reaction in each source database:
- KEGG R05470: Clavaminic acid <=> Clavulanate-9-aldehyde
- ModelSEED rxn03767 (R05470): Clavaminate = Clavulanate-9-aldehyde
- ModelSEED rxn25217 (RXN-8892.c): Clavaminate = (3R,5R)-clavaldehyde
